Pathway: alpha-ribazole biosynthesis
Organism: Janthinobacterium sp. (strain Marseille) (Minibacterium massiliensis)

Class: Nucleoside biosynthesis

Sub-pathway: alpha-ribazole from 5,6-dimethylbenzimidazole
Step 1 of 2: Nicotinate-nucleotide--dimethylbenzimidazole phosphoribosyltransferase, gene cobT (mma_1087), UniProt A6SWY0, EC 2.4.2.21
  5,6-dimethylbenzimidazole + nicotinate beta-D-ribonucleotide = alpha-ribazole 5'-phosphate + nicotinate + H(+) [RHEA:11196]
  Function: Catalyzes the synthesis of alpha-ribazole-5'-phosphate from nicotinate mononucleotide (NAMN) and 5,6-dimethylbenzimidazole (DMB).
  Evidence for the pathway: by sequence model
